Type: protein
Organism: Homo sapiens

Curated causal relations that act on it:
1. ER stress (stimulus) up-regulates [this protein] (indirect).
  Evidence (PMID 33384352; Homo sapiens): [this protein] promotes cell death under ER stress

Regulated entity: QRICH1
Identifier: Q2TAL8
Protein name: Transcriptional regulator QRICH1